Organism: Thermoplasma volcanium (strain ATCC 51530 / DSM 4299 / JCM 9571 / NBRC 15438 / GSS1)

Sub-pathway: FAD from FMN
Step 1 of 1: FAD synthase, gene ribL (TV1239), UniProt Q979C2, EC 2.7.7.2
  FMN + ATP + H(+) = FAD + diphosphate [RHEA:17237]
  Cofactors: a divalent metal cation
  Evidence for the pathway: by sequence model

Pathway: FAD biosynthesis (cofactor biosynthesis) in Thermoplasma volcanium (strain ATCC 51530 / DSM 4299 / JCM 9571 / NBRC 15438 / GSS1).
